RAB5A
Type: protein
Organism: Homo sapiens
Identifier: P20339
Protein name: Ras-related protein Rab-5A

Targets:
1. RAB5A up-regulates the activity of COMMD5 by binding. PMID 30021164
2. RAB5A up-regulates the activity of INPP5B by binding. PMID 33722976
3. RAB5A up-regulates the activity of OCRL by binding. PMID 33722976
4. RAB5A up-regulates the activity of PIK3R4 by binding. PMID 27411398
5. RAB5A down-regulates the activity of RAB7A by binding. PMID 30485418
6. RAB5A is a component of Early Endosome (complex). PMID 19924646